A biochemical reaction

Equation
D-Xylulose 5-phosphate + Acyl-carrier protein + Enzyme N6-(lipoyl)lysine <=> D-Glyceraldehyde 3-phosphate + Glycolyl-[acp] + [Protein]-N6-[(R)-dihydrolipoyl]-L-lysine

Compounds
  D-Glyceraldehyde 3-phosphate (C00118, C3H7O6P)
  Acyl-carrier protein (C00229, HSR)
  D-Xylulose 5-phosphate (C00231, C5H11O8P)
  Enzyme N6-(lipoyl)lysine (C15972, C8H14NOS2R)
  [Protein]-N6-[(R)-dihydrolipoyl]-L-lysine (C16832, C8H16NOS2R)
  Glycolyl-[acp] (C23052)

Name of this reaction: D-xylulose 5-phosphate:acyl-carrier protein glycolyltransferase
KEGG reaction R13512

Enzymes
  D-xylulose 5-phosphate:acyl-carrier protein glycolyltransferase system (EC 2.3.1.330)
